IMP biosynthesis via de novo pathway in Proteus mirabilis (strain HI4320)

Class: Purine metabolism

Sub-pathway: 5-amino-1-(5-phospho-D-ribosyl)imidazole-4-carboxamide from 5-amino-1-(5-phospho-D-ribosyl)imidazole-4-carboxylate
Step 1 of 2: Phosphoribosylaminoimidazole-succinocarboxamide synthase, gene purC (PMI1562), UniProt B4EY76, EC 6.3.2.6
  5-amino-1-(5-phospho-D-ribosyl)imidazole-4-carboxylate + L-aspartate + ATP = (2S)-2-[5-amino-1-(5-phospho-beta-D-ribosyl)imidazole-4-carboxamido]succinate + ADP + phosphate + 2 H(+) [RHEA:22628]
  Evidence for the pathway: by sequence model

Sub-pathway: 5-formamido-1-(5-phospho-D-ribosyl)imidazole-4-carboxamide from 5-amino-1-(5-phospho-D-ribosyl)imidazole-4-carboxamide (10-formyl THF route)
Step 1 of 1: Bifunctional purine biosynthesis protein PurH, gene purH (PMI2768), UniProt B4EYT2, EC 2.1.2.3, 3.5.4.10
  (6R)-10-formyltetrahydrofolate + 5-amino-1-(5-phospho-beta-D-ribosyl)imidazole-4-carboxamide = 5-formamido-1-(5-phospho-D-ribosyl)imidazole-4-carboxamide + (6S)-5,6,7,8-tetrahydrofolate [RHEA:22192]
  IMP + H2O = 5-formamido-1-(5-phospho-D-ribosyl)imidazole-4-carboxamide [RHEA:18445]
  Evidence for the pathway: by sequence model

Sub-pathway: IMP from 5-formamido-1-(5-phospho-D-ribosyl)imidazole-4-carboxamide
Step 1 of 1: Bifunctional purine biosynthesis protein PurH, gene purH (PMI2768), UniProt B4EYT2, EC 2.1.2.3, 3.5.4.10
  (6R)-10-formyltetrahydrofolate + 5-amino-1-(5-phospho-beta-D-ribosyl)imidazole-4-carboxamide = 5-formamido-1-(5-phospho-D-ribosyl)imidazole-4-carboxamide + (6S)-5,6,7,8-tetrahydrofolate [RHEA:22192]
  IMP + H2O = 5-formamido-1-(5-phospho-D-ribosyl)imidazole-4-carboxamide [RHEA:18445]
  Evidence for the pathway: by sequence model

Sub-pathway: N(2)-formyl-N(1)-(5-phospho-D-ribosyl)glycinamide from N(1)-(5-phospho-D-ribosyl)glycinamide (formate route)
Step 1 of 1: Formate-dependent phosphoribosylglycinamide formyltransferase, gene purT (PMI2187), UniProt B4F1Q4, EC 6.3.1.21
  N(1)-(5-phospho-beta-D-ribosyl)glycinamide + formate + ATP => N(2)-formyl-N(1)-(5-phospho-beta-D-ribosyl)glycinamide + ADP + phosphate + H(+) [RHEA:24829]
  Function: Involved in the de novo purine biosynthesis. Catalyzes the transfer of formate to 5-phospho-ribosyl-glycinamide (GAR), producing 5-phospho-ribosyl-N-formylglycinamide (FGAR). Formate is provided by PurU via hydrolysis of 10-formyl-tetrahydrofolate.
  Evidence for the pathway: by sequence model

Sub-pathway: 5-amino-1-(5-phospho-D-ribosyl)imidazole from N(2)-formyl-N(1)-(5-phospho-D-ribosyl)glycinamide
Step 2 of 2: Phosphoribosylformylglycinamidine cyclo-ligase, gene purM (PMI1575), UniProt B4EY89, EC 6.3.3.1
  2-formamido-N(1)-(5-O-phospho-beta-D-ribosyl)acetamidine + ATP = 5-amino-1-(5-phospho-beta-D-ribosyl)imidazole + ADP + phosphate + H(+) [RHEA:23032]
  Location: Cytoplasm
  Evidence for the pathway: by sequence model
